Reaction: 6-(methylsulfinyl)hexyl-glucosinolate + NADP(+) + H2O = H(+) + O2 + 6-(methylsulfanyl)hexyl-glucosinolate + NADPH
Mass and charge balanced.

The same reaction in each source database:
- MetaCyc: 6-(methylsulfanyl)hexyl-glucosinolate + dioxygen + NADPH + H+ => 6-(methylsulfinyl)hexyl-glucosinolate + H2O + NADP+
- ModelSEED: NADPH + O2 + H+ + Glucolesquerellin = H2O + NADP + 6-methylsulfinylhexyl glucosinolate

Names: aliphatic glucosinolate S-oxygenase
EC numbers: 1.14.13.237 (aliphatic glucosinolate S-oxygenase)
Source identifiers: MetaCyc RXNQT-4336, ModelSEED rxn41495
MetaNetX MNXR123847
